Reaction: L-serine zwitterion (CHEBI:33384) => ammonium (CHEBI:28938) + pyruvate (CHEBI:15361)

Catalytic residues:
- Ser82 (Ser82 in PDB 2zr8 chain A, CATH 3.40.50.1100): electrostatic stabiliser
- Lys57 (Lys57 in PDB 2zr8 chain A, CATH 3.40.50.1100): covalently attached, electron pair acceptor, electron pair donor, nucleofuge, nucleophile, proton acceptor, proton donor
- Gly212 (Gly212 in PDB 2zr8 chain A, CATH 3.40.50.1100), main-C: metal ligand
- Asp214 (Asp214 in PDB 2zr8 chain A, CATH 3.40.50.1100): metal ligand
- Ser308 (Ser308 in PDB 2zr8 chain A, CATH 3.40.50.1100): electrostatic stabiliser
- Glu208 (Glu208 in PDB 2zr8 chain A, CATH 3.40.50.1100): metal ligand

Mechanism proposal 1 (rating 3 of 3): The neutral amine group of L-serine attacks the imine functionality of the pyridoxal-5-phosphate cofactor, forming a Schiff base precursor. The tetrahedral intermediate collapses, generating the external aldimine, PDD-substrate complex. Lys57 acts as a general base towards the C-alpha of the covalently bound serine, forming a planar sterocentre [PMID:19640845]. Beta-elimination of water from the carbaion can occur to form an amino-acrylate intermediate. This undergoes non-enzymatic hydrolysis to form water, ammonia and a lysino-alanine modified PLP cofactor which is still capable of isomerase activity [PMID:19155267, PMID:19640845]. Lys57 then acts as a nucleophile to regenerate the cofactor and the final enzymatic product. It is thought that the final hydrolysis occurs outside of the enzyme active site.
Step 1. The neutral amine group of L-serine attacks the imine functionality of the pyridoxal-5-phosphate cofactor, forming a Schiff base precursor.
Step 2. The tetrahedral intermediate collapses, generating the external aldimine, PDD-substrate complex.
Step 3. Lys57 acts as a general base towards the C-alpha of the covalently bound serine, forming a planar sterocentre [PMID:19640845].
Step 4. Beta-elimination of water from the carbaion can occur to form an amino-acrylate intermediate.
Step 5. Lys57 acts as a nucleophile towards the PLP-serine complex, forming a precursor to the regeneration of the internal aldimine.
Step 6. Lys57 eliminates the enzymatic product to generate the reactive cofactor species which is capable of performing a new catalytic cycle.
Step 7. Hydrolysis of the 2-aminoacrylate enzymatic product into pyruvate and ammonia is thought to occur outside the enzyme active site.
Step 8. Final step of the non-enzymatic hydrolysis.
Chemical components: bimolecular nucleophilic addition, enzyme-substrate complex formation, native state of cofactor regenerated, native state of enzyme regenerated, overall product formed, hydrolysis, enzyme-substrate complex cleavage, unimolecular elimination by the conjugate base, overall reactant used, schiff base formed, elimination (not covered by the Ingold mechanisms), reaction occurs outside the enzyme, proton transfer
References: (PMID:19640845); (PMID:19155267); (PMID:25493718)

Mechanism proposal 2 (rating 2 of 3): This alternative mechanism is the same as the other proposal except for the elimination of water occurring via quinonoid intermediate rather than a carbanionic intermediate. However the carbanionic mechanism seems more likely to be correct, as it is is argued: "that both the si-face lysine ammonium ion and a reface serine residue are of central importance is stabilizing this key mechanistic intermediate." See other mechanism for the other references.
Step 1. The neutral amine group of L-serine attacks the imine functionality of the pyridoxal-5-phosphate cofactor, forming a Schiff base precursor.
Step 2. The tetrahedral intermediate collapses, generating the external aldimine, PDD-substrate complex.
Step 3. Lys57 acts as a general base towards the C-alpha of the covalently bound serine. Deprotonation is facilitated by the aromatic ring acting as an electron sink.
Step 4. Electron movement within the quinonoid intermediate facilitates the elimination of water. Lys57 now acting as an acid donates a proton to the hydroxyl promoting its elimination as water.
Step 5. Lys57 acts as a nucleophile towards the PLP-serine complex, forming a precursor to the regeneration of the internal aldimine.
Step 6. Lys57 eliminates the enzymatic product to generate the reactive cofactor species which is capable of performing a new catalytic cycle.
Step 7. Hydrolysis of the 2-aminoacrylate enzymatic product into pyruvate and ammonia is thought to occur outside the enzyme active site.
Step 8. Final step of the non-enzymatic hydrolysis.
Chemical components: bimolecular nucleophilic addition, enzyme-substrate complex formation, native state of cofactor regenerated, native state of enzyme regenerated, overall product formed, enzyme-substrate complex cleavage, unimolecular elimination by the conjugate base, electron transfer, dehydration, overall reactant used, schiff base formed, elimination (not covered by the Ingold mechanisms), reaction occurs outside the enzyme, proton transfer
References: (PMID:28696262)

The enzyme is L-serine ammonia-lyase (EC 4.3.1.17), M-CSA entry 956. Reference protein: sry1 (O59791) of Schizosaccharomyces pombe (strain 972 / ATCC 24843) (Fission yeast).
serine racemase (SRR) catalyses the PLP-dependent synthesis of D-serine from L-serine (and vice versa. SRR also has dehydratase activity towards both L-serine and D-serine, resulting in pyruvate and ammonia. It is allosterically activated by ATP, by magnesium, and possibly also by other divalent metal cations. The magnesium ion present in the crystal structure is thought to be essential for the structural integrity of the enzymes, and not directly involved in catalysis [PMID:20564571].
